Enzyme: Transferred to 7.2.2.6
EC 3.6.3.12
Class: Hydrolases > Acting on acid anhydrides > Acting on acid anhydrides to catalyse transmembrane movement of substances

[Comment]
- Transferred entry: K+-transporting ATPase. Now EC 7.2.2.6, K+-transporting ATPase

[History]
- EC 3.6.3.12 created 2000, deleted 2018
